A drug

[Properties]
  Formula: C15H12Cl2F4O2
  Exact mass: 370.015
  Mol weight: 371.1542

[Efficacy]
  Insecticide

[Targets]
  voltage-gated sodium channel

The drug described above: Transfluthrin (JAN)
KEGG drug D01932

[Comment]
  Pyrethroid (pyrethrin derivative)
  Same as: C13410

[Cross-references]
  CAS: 118712-89-3
  PubChem: 7848994
  ChEBI: 32253
  LigandBox: D01932
